Complex: STMN1-Tubulin complex
Species: Bos taurus
Database: CORUM
Description: The stathmin interacts directly with tubulin, with a maximum affinity of 0.5 \u00b5M around pH 6.5. This interaction leads to formation of a 217-kDa complex consisting of the association of one stathmin with two tubulin heterodimer molecules. A stoichiometry of one stathmin for two tubulin alpha-beta-heterodimers was steadily measured through the K av plateau, indicating the formation of a 217-kDa (calculated value) molecular complex.Since the authors did not specify alpha- and beta-tubulin, we used isoforms TUBA1 and TUBB1, respectively.
Synonyms: Stathmin-Tubulin complex
Functions: cell cycle; microtubule cytoskeleton organization
Cell line: calf brain
Purification: surface plasmon resonance; molecular sieving
Reference: PMID 9312110

Subunits (3):
- STMN1 (stathmin 1): Stathmin
- TUBB1 (tubulin beta 1 class VI): Tubulin beta chain
- TUBA4A (tubulin alpha 4a): Tubulin alpha-4A chain
